asparagine synthetase A (Asparagine synthetase [glutamine-hydrolyzing] 2, ASN2, UniProt P49090)

Organism: Saccharomyces cerevisiae S288C
EC: 6.3.5.4
Copies in the complex: 2

Reactions catalysed
L-Aspartic acid + Adenosine triphosphate + Ammonium => L-Asparagine + Adenosine monophosphate + Pyrophosphate + Hydrogen Ion